MNXR96567: Phosphatidate cytidylyltransferase (C16:0, C18:2)

Reaction: CTP + Phosphatidic acid (homo sapiens, C16:0, C18:2) = diphosphate + CDP diacylglycerol (homo sapiens, C16:0, C18:2)
Not balanced or not checked.
Compounds:
- CTP (MNXM1103718; chebi:37563), C9H12N3O14P3, charge -4, SMILES NC1=NC(=O)N([C@@H]2O[C@H](COP(=O)([O-])OP(=O)([O-])OP(=O)([O-])[O-])[C@@H](O)[C@H]2O)C=C1
- Phosphatidic acid (homo sapiens, C16:0, C18:2) (MNXM146430; biggM:pa_hs_16_0_18_2)
- diphosphate (MNXM11; chebi:33019), HO7P2, charge -3, SMILES [H]OP(=O)([O-])OP(=O)([O-])[O-]
- CDP diacylglycerol (homo sapiens, C16:0, C18:2) (MNXM148143; biggM:cdpdag_hs_16_0_18_2)

The same reaction in each source database:
- BiGG CDS_16_0_18_2 (Phosphatidate cytidylyltransferase (C16:0, C18:2)): Diphosphate + CDP diacylglycerol (homo sapiens, C16:0, C18:2) = CTP C9H12N3O14P3 + H+ + Phosphatidic acid (homo sapiens, C16:0, C18:2)
